Caption: Acetaminophen (APAP) metabolic pathway.
Paper: Acetaminophen-Induced Hepatotoxicity: a Comprehensive Update. Eric Yoon, et al. J Clin Transl Hepatol. 2016 Jun 28;4(2):131-142. PMC4913076, F1
Pathway figure: Acetaminophen (APAP) metabolic pathway
